Chrng (MGI:MGI:87895)
GO-CAM causal activity model. Organism: Mus musculus.

Annotated activities:
- Chrng has acetylcholine-gated monoatomic cation-selective channel activity [genetic interaction: PMID 8798466]
- Chrng acts causally upstream of or within regulation of membrane potential [genetic interaction: PMID 8798466]
- Chrng has protein binding; input Chrnb1 [physical interaction: PMID 8798466]
- Chrng has protein binding; input Chrnd [physical interaction: PMID 8798466]
- Chrng has protein binding; input Canx [physical interaction: PMID 8798466]
Other statements:
- Chrng (located in plasma membrane) [direct assay: PMID 12388596]
- Chrng (located in postsynaptic membrane (part of diaphragm; part of cell of skeletal muscle)) [direct assay: PMID 15883046]
- Chrng (part of acetylcholine-gated channel complex) [direct assay: PMID 8798466]